Target: MAD2L1
Organism: Homo sapiens
Identifier: Q13257
Protein name: Mitotic spindle assembly checkpoint protein MAD2A

Regulation collected from pathway and interaction resources:
1. MAD1L1 (Mitotic spindle assembly checkpoint protein MAD1) activates MAD2L1 [DIP, HINT, HPRD, HuRI, IntAct, LMPID, Lit-BM-17, MPPI, SPIKE, Wang; PMID 18318601, 21041666, 22493223, 26258632, 10660610, 11707408, 11804586, 12006501, 15694304, 21525009, 21772247, 24581499, 26496610, 29997244, 31467278, 31588029, 33961781, 37398436, 11459826, 16189514, 18692475, 21988832, 31515488, 32296183, 32814053, 25012665, 26986935, 16713569]
2. CHEK1 (Serine/threonine-protein kinase Chk1) acts on MAD2L1 [PhosphoSite, REACH, iPTMnet; PMID 21041666, 23454898, 32914523]
3. INSR (Insulin receptor) acts on MAD2L1 [HINT, HPRD, HuRI, IntAct, Lit-BM-17, PhosphoPoint, SPIKE; PMID 33961781, 9092546]
4. BUB1 (Mitotic checkpoint serine/threonine-protein kinase BUB1) activates MAD2L1 [SIGNOR, Wang; PMID 11402067]
5. E2F4 (Transcription factor E2F4) activates MAD2L1 [SPIKE; PMID 18319725]
6. NEK2 (Serine/threonine-protein kinase Nek2) inhibits MAD2L1 [SIGNOR; PMID 20034488]
7. TPR (Nucleoprotein TPR) activates MAD2L1 [SIGNOR; PMID 18981471]
8. TTK (Dual specificity protein kinase TTK) activates MAD2L1 [REACH, SIGNOR; PMID 18541701]
9. Signalling regulators without a cited paper, each activates MAD2L1: E2F1 [Wang]
10. AR (Androgen receptor) regulates transcription of MAD2L1 [HTRIdb; PMID 20610535]
11. BRCA1 (Breast cancer type 1 susceptibility protein) induces transcription of MAD2L1 [TRRUST; PMID 15563594]
12. CDK5RAP2 (CDK5 regulatory subunit-associated protein 2) induces transcription of MAD2L1 [SIGNOR; PMID 19282672]
13. E2F4 (Transcription factor E2F4) induces transcription of MAD2L1 [DoRothEA-A, ENCODE-proximal, HTRIdb, PAZAR, ReMap, RegNetwork, TRED, DoRothEA confidence A; PMID 17531812]
14. ETV6 (Transcription factor ETV6) represses transcription of MAD2L1 [TRRUST, DoRothEA confidence D; PMID 20190817]
15. POU2F1 (POU domain, class 2, transcription factor 1) induces transcription of MAD2L1 [TRRUST, DoRothEA confidence D; PMID 15563594]
16. RUNX1 (Runt-related transcription factor 1) represses transcription of MAD2L1 [PAZAR, TRRUST, DoRothEA confidence A; PMID 20190817]
17. hsa-miR-139 targets the mRNA of MAD2L1 [miRTarBase; PMID 33204298]
18. hsa-miR-192-5p targets the mRNA of MAD2L1 [miRTarBase; PMID 19074876]
19. hsa-miR-28-5p targets the mRNA of MAD2L1 [miRTarBase; PMID 24843176]
20. Phosphorylation at Ser185 by CHEK1 [PhosphoSite, REACH; PMID 32914523]
21. Phosphorylation at Thr187 by CHEK1 [PhosphoSite, REACH; PMID 32914523]
22. Binding partners, no direction known: ADAM17 [HPRD, Lit-BM-17, SPIKE; PMID 10527948, 11741929, 17145710]; BUB1B [HINT, IntAct, Lit-BM-17, Wang; PMID 20212161, 21300909, 21525009, 21772247, 22000412, 23791783, 25383541, 25669885, 25852190, 27509861, 27522463, 32307883, 33961781, 11535616, 20512932, 22100920, 23754430, 24151075, 25012665, 25482201, 25673878, 26986935]; EPM2AIP1 [HINT, HuRI, IntAct; PMID 33961781, 32296183]; ESR2 [HPRD, SPIKE; PMID 10706629, 16189514]; KEAP1 [HINT, HuRI, IntAct; PMID 19615732, 25416956, 31515488, 32296183]; MAD2L1 [DIP, HINT, HPRD, IntAct, Lit-BM-17; PMID 18318601, 12006501, 15694304, 16525508, 18022367, 18022368, 21041666, 21772247, 26305957, 11551900]; MAD2L1BP [BioGRID, HINT, HPRD, HuRI, IntAct, SPIKE; PMID 12456649, 16525508, 18022368, 21666598, 21772247, 25502805, 26496610, 29973720, 31118282, 33961781, 25416956, 31515488, 32296183, 16189514]; MAD2L2 [HINT, HPRD, MPPI, Wang; PMID 10660610, 29656893, 30111544]; NDC80 [HPRD, SPIKE; PMID 12351790, 16189514]; REV3L [HINT, MPPI; PMID 10660610, 20088965]; SGO2 [HINT, IntAct, Lit-BM-17; PMID 21666598, 33961781]; TSC22D4 [HINT, HPRD, IntAct, SPIKE; PMID 33961781, 16189514, 25416956, 16713569]; UBD [HINT, HPRD, Lit-BM-17, SPIKE; PMID 10200259, 25422469, 16495226, 16189514]

Intercellular roles and location: intracellular
NetPath pathways: Kit Receptor